Pathway figure: Relation between mammalian MAPK cascades and other kinases capable to induce cell responses involved in cancer
Paper: An Updated Review on Marine Anticancer Compounds: The Use of Virtual Screening for the Discovery of Small-Molecule Cancer Drugs. Verónica Ruiz-Torres, et al. Molecules. 2017 Jul;22(7):1037. PMC6152364, Figure 4
Text mining of the figure suggests these Homo sapiens genes: CDC42, RAC1, MTOR

Caption: The relation between mammalian MAPK cascades and other kinases capable to induce cell responses involved in cancer. In MAPKs controlled signal transduction pathways after an extracellular stimuli transduced by a membrane receptor, the signal is conducted downstream by two kinases (MAPKKK and MAPKK) that finally arrives to a MAPK resulting in very functionally distinct responses (left part of the image). ERK is related to cellular survival, proliferation, angiogenesis and autophagy. JNK and p38 pathways are activated by MAPKKK (ASK) modulating tumorigenesis, cell motility, osmoregulation, inflammation and apoptosis. ERK 5 is a MAPK, which induces proliferation, cell survival, motility and angiogenesis. Finally, PI3K/AKT/mTOR axis is a serine-threonine protein kinases pathway induced by the GTPase Ras that plays an important role in cellular quiescence, proliferation and longevity and is an important regulator of oncogenesis and apoptosis in various types of cancers.
